Curated chemical-gene interactions, Comparative Toxicogenomics Database
Organism: Homo sapiens

Effects on cell and tissue processes:
- the compound inhibits the reaction [AGT protein results in increased regulation of blood pressure], in Cardiovascular System (PMID 10886570)

Compound: L 158809 (MeSH C070967)
